UDP-N-acetyl-alpha-D-glucosamine biosynthesis in Lactococcus lactis subsp. cremoris (strain MG1363)

Class: Nucleotide-sugar biosynthesis

Sub-pathway: N-acetyl-alpha-D-glucosamine 1-phosphate from alpha-D-glucosamine 6-phosphate (route II)
Step 2 of 2: Bifunctional protein GlmU, gene glmU (llmg_2076), UniProt A2RMV7, EC 2.7.7.23, 2.3.1.157
  alpha-D-glucosamine 1-phosphate + acetyl-CoA = N-acetyl-alpha-D-glucosamine 1-phosphate + CoA + H(+) [RHEA:13725]
  N-acetyl-alpha-D-glucosamine 1-phosphate + UTP + H(+) = UDP-N-acetyl-alpha-D-glucosamine + diphosphate [RHEA:13509]
  Cofactors: Mg(2+)
  Location: Cytoplasm
  Evidence for the pathway: by sequence model

Sub-pathway: UDP-N-acetyl-alpha-D-glucosamine from N-acetyl-alpha-D-glucosamine 1-phosphate
Step 1 of 1: Bifunctional protein GlmU, gene glmU (llmg_2076), UniProt A2RMV7, EC 2.7.7.23, 2.3.1.157
  alpha-D-glucosamine 1-phosphate + acetyl-CoA = N-acetyl-alpha-D-glucosamine 1-phosphate + CoA + H(+) [RHEA:13725]
  N-acetyl-alpha-D-glucosamine 1-phosphate + UTP + H(+) = UDP-N-acetyl-alpha-D-glucosamine + diphosphate [RHEA:13509]
  Cofactors: Mg(2+)
  Location: Cytoplasm
  Evidence for the pathway: by sequence model
